Lycopene biosynthesis
Organism: Zea mays. WikiPathways WP2204.
Classified as: lycopene biosynthetic pathway; carotenoid biosynthetic pathway

Maize is one of the essential staple cereal crop plant that has the ability to naturally accumulate nutritionally important carotenoids in the edible seed endosperm. The carotenoid pigments are generally C40 isoprenoids that are hydrophobic and synthesized in the plastids. Amyloplast is the kind of plastid found in seed endosperm. The final product all-trans-lycopene synthesized in the final step in this pathway is the founder precursor for carotenoid biosynthesis in plants.

A series of desaturation processes leads to the formation of lycopene.  All trans-lycopene feeds into the carotenoid biosynthesis.

How the pathway is wired:
- (GRMZM2G300348 (PSY1) (LOC100136882), GRMZM2G149317 (PSY2) (LOC542686)) -- EC:2.5.1.32 (PSY)
- GRMZM2G410515 (PDS/VP5) -- EC:1.3.5.5 (PDS)
- geranyl-geranyl diphosphate leads to prephytoene diphosphate (catalysed by EC:2.5.1.32 (PSY))
- prephytoene diphosphate leads to 15-cis-phytoene (catalysed by EC:2.5.1.32 (PSY))
- 15-cis-phytoene leads to 15,9-cis-phytofluene (catalysed by EC:1.3.5.5 (PDS))
- 15,9-cis-phytofluene leads to 9,15,9'-tri-cis-ζ-carotene (catalysed by EC:1.3.5.5 (PDS))
- 9,15,9'-tri-cis-ζ-carotene leads to 9,9'-di-cis-ζ-carotene (catalysed by EC:5.2.1.12 (Z-ISO))
- 9,9'-di-cis-ζ-carotene leads to 7,9,9'-cis-neurosporene (catalysed by EC:1.3.5.6 (ZDS))
- 7,9,9'-cis-neurosporene leads to 9'-cis-neurosporene (catalysed by EC:5.2.1.13 (CRITSO))
- 9'-cis-neurosporene leads to 7',9'-cis-lycopene (catalysed by EC:1.3.5.6 (ZDS))
- 7',9'-cis-lycopene leads to all-trans-lycopene (catalysed by EC:5.2.1.13 (CRITSO))
- all-trans-lycopene leads to [Carotenoid Biosynthesis]
- GRMZM2G011746 (Z-ISO) (LOC100194203) -- EC:5.2.1.12 (Z-ISO)
- GRMZM2G454952 (ZDS) -- EC:1.3.5.6 (ZDS)
- (GRMZM2G108457 (CRTISO1) (LOC100281747), GRMZM2G106531 (CRTISO2-pseudogene) (LOC100281663)) -- EC:5.2.1.13 (CRITSO)

Members (7): LOC100136882, GRMZM2G454952 (ZDS), LOC542686, GRMZM2G410515 (PDS/VP5), LOC100194203, LOC100281747, LOC100281663

Compounds: 15,9-cis-phytofluene (CHEBI:61990), geranyl-geranyl diphosphate (CHEBI:15831), 15-cis-phytoene (CHEBI:27787), 9,15,9'-tri-cis-ζ-carotene (CHEBI:48717), 9,9'-di-cis-ζ-carotene (CHEBI:48716), 7,9,9'-cis-neurosporene (CHEBI:62463), 9'-cis-neurosporene (PubChem-compound 21606092), 7',9'-cis-lycopene (PubChem-compound 25245411), all-trans-lycopene (CHEBI:15948), prephytoene diphosphate (PubChem-compound 24883415)

Linked pathways: Carotenoid Biosynthesis